secreted effector protein SseG
KEGG ortholog K15351
Symbol: sseG

Pathways:
* Salmonella infection (map05132)
